(R)-pantothenate biosynthesis in Prosthecochloris aestuarii (strain DSM 271 / SK 413)

Class: Cofactor biosynthesis

Sub-pathway: (R)-pantoate from 3-methyl-2-oxobutanoate
Step 1 of 2: 3-methyl-2-oxobutanoate hydroxymethyltransferase, gene panB (Paes_1476), UniProt B4S8V9, EC 2.1.2.11
  (6R)-5,10-methylene-5,6,7,8-tetrahydrofolate + 3-methyl-2-oxobutanoate + H2O = 2-dehydropantoate + (6S)-5,6,7,8-tetrahydrofolate [RHEA:11824]
  Cofactors: Mg(2+)
  Location: Cytoplasm
  Function: Catalyzes the reversible reaction in which hydroxymethyl group from 5,10-methylenetetrahydrofolate is transferred onto alpha-ketoisovalerate to form ketopantoate.
  Evidence for the pathway: by sequence model

Sub-pathway: beta-alanine from L-aspartate
Step 1 of 1: Aspartate 1-decarboxylase, gene panD (Paes_0379), UniProt B4S4T8, EC 4.1.1.11
  L-aspartate + H(+) = beta-alanine + CO2 [RHEA:19497]
  Cofactors: pyruvate
  Location: Cytoplasm
  Evidence for the pathway: by sequence model

Sub-pathway: (R)-pantothenate from (R)-pantoate and beta-alanine
Step 1 of 1: Pantothenate synthetase, gene panC (Paes_0507), UniProt B4S5G6, EC 6.3.2.1
  (R)-pantoate + beta-alanine + ATP = (R)-pantothenate + AMP + diphosphate + H(+) [RHEA:10912]
  Location: Cytoplasm
  Function: Catalyzes the condensation of pantoate with beta-alanine in an ATP-dependent reaction via a pantoyl-adenylate intermediate.
  Evidence for the pathway: by sequence model
